Equation: [(1->4)-alpha-D-galacturonosyl](n) + UDP-alpha-D-galacturonate = [(1->4)-alpha-D-galacturonosyl](n+1) + UDP + H(+)
Participants:
- [(1->4)-alpha-D-galacturonosyl](n): POLYMER:14570; formula H2O(C6H7O6)n, charge (0)(-1)n; polymer of CHEBI:140523
- UDP-alpha-D-galacturonate [UDP-α-D-galacturonate(3−)]: CHEBI:57635; formula C15H19N2O18P2, charge -3; SMILES O=C([O-])[C@H]1O[C@H](OP(=O)([O-])OP(=O)([O-])OC[C@H]2O[C@@H](n3ccc(=O)[nH]c3=O)[C@H](O)[C@@H]2O)[C@H](O)[C@@H](O)[C@H]1O
- [(1->4)-alpha-D-galacturonosyl](n+1): POLYMER:14571; formula H2O(C6H7O6)n+1, charge (0)(-1)n+1; polymer of CHEBI:140523
- UDP [UDP(3−)]: CHEBI:58223; formula C9H11N2O12P2, charge -3; SMILES O=c1ccn([C@@H]2O[C@H](COP(=O)([O-])OP(=O)([O-])[O-])[C@@H](O)[C@H]2O)c(=O)[nH]1
- H(+) [hydron]: CHEBI:15378; formula H, charge 1; SMILES [H+]
Status: approved, chemically balanced.

Enzymes curated in Swiss-Prot (2 proteins, 1 organisms):
- Arabidopsis thaliana (Mouse-ear cress): GAUT11 (Q949Q1; physiological direction left-to-right; experimental; PMID:30228108); GAUT1 (Q9LE59; experimental; PMID:16540543)

Literature: PMID:5961848, PMID:16540543

Enzyme classification: EC 2.4.1.43, polygalacturonate 4-alpha-galacturonosyltransferase
Gene Ontology function: GO:0047262 polygalacturonate 4-alpha-galacturonosyltransferase activity
Cross-references: MetaCyc 2.4.1.43-RXN; KEGG R04343
Rhea entry RHEA:13573.
